Tozorakimab (USAN/INN)
KEGG drug D12375
Also called: Tozorakimab (genetical recombination) (JAN)

Properties:
Formula: C6414H9956N1708O2006S50
Exact mass: 144603.5587
Mol weight: 144693.27
Type: Peptide Monoclonal antibody
Sequence: (Heavy chain) EVQLLESGGG LVQPGGSLRL SCAASGFTFS SYAMSWVRQA PGKGLEWVSG ISAIDQSTYY ADSVKGRFTI SRDNSKNTLY LQMNSLRAED TAVYYCARQK FMQLWGGGLR YPFGYWGQGT MVTVSSASTK GPSVFPLAPS SKSTSGGTAA LGCLVKDYFP EPVTVSWNSG ALTSGVHTFP AVLQSSGLYS LSSVVTVPSS SLGTQTYICN VNHKPSNTKV DKRVEPKSCD KTHTCPPCPA PELLGGPSVF LFPPKPKDTL MISRTPEVTC VVVDVSHEDP EVKFNWYVDG VEVHNAKTKP REEQYNSTYR VVSVLTVLHQ DWLNGKEYKC KVSNKALPAP IEKTISKAKG QPREPQVYTL PPSREEMTKN QVSLTCLVKG FYPSDIAVEW ESNGQPENNY KTTPPVLDSD GSFFLYSKLT VDKSRWQQGN VFSCSVMHEA LHNHYTQKSL SLSPGK (Light chain) SYVLTQPPSV SVSPGQTASI TCSGEGMGDK YAAWYQQKPG QSPVLVIYRD TKRPSGIPER FSGSNSGNTA TLTISGTQAM DEADYYCGVI QDNTGVFGGG TKLTVLGQPK AAPSVTLFPP SSEELQANKA TLVCLISDFY PGAVTVAWKA DSSPVKAGVE TTTPSKQSNN KYAASSYLSL TPEQWKSHRS YSCQVTHEGS TVEKTVAPTE CS (Disulfide bridge: H22-H96, H153-H209, H229-L211, H235-H'235, H238-H'238, H270-H330, H376-H434, H'22-H'96, H'153-H'209, H'229-L'211, H'270-H'330, H'376-H'434, L22-L87, L134-L193, L'22-L'87, L'134-L'193)

Efficacy:
Anti-inflammatory, Anti-interleukin 33 antibody

Targets:
IL33

Pathways of the targets:
Cytokine-cytokine receptor interaction (hsa04060)
Necroptosis (hsa04217)
Cytosolic DNA-sensing pathway (hsa04623)

Class:
Immunological agent
DG02019  Interleukin inhibitor

Classification:
Drug groups > Immunological agent > DG02019  Interleukin inhibitor
Target-based classification of drugs > Signaling molecules and receptors > Cytokines > Interleukins > IL33

Comment:
Treatment of COPD, asthma, atopic dermatitis, diabetic kidney disease

Cross-references:
CAS: 2376858-66-9
PubChem: 497620788
» Japanese version   » Back
